CLCA4 (Homo sapiens): relations recorded in Comparative Toxicogenomics Database

CLCA4 is affected by 17beta-estradiol [PMID 17404688]; CH-223191 [PMID 28655636]; aflatoxin B1 [PMID 27153756]; bisphenol A [PMID 31601247]; hydroquinone [PMID 31256213]; nickel atom [PMID 24768652]; progesterone [PMID 17404688]; silicon dioxide [PMID 25351596]; sodium arsenite [PMID 28589171, 34032870]; valproic acid [PMID 29154799].